Pathway figure: Biosynthetic pathways of MDA, 4-HNE, 8-OHdG, and F2-isoprostanes
Paper: Essential Oils as Antioxidants: Mechanistic Insights from Radical Scavenging to Redox Signaling. Yeqin Huang, et al. Antioxidants (Basel). 2026 Jan;15(1). PMC12837229, S8

Caption: Biosynthetic pathways of MDA, 4-HNE, 8-OHdG, and F2-isoprostanes. (A) MDA and 4-HNE are generated from the peroxidation of polyunsaturated fatty acids (PUFAs); (B) 8-OHdG is formed through oxidative modification of deoxyguanosine residues in DNA under conditions of oxidative stress; (C) 8-iso-PGF2α is produced from arachidonic acid via free radical-catalyzed lipid peroxidation
